nostrin (ZFIN:ZDB-GENE-070522-2)
GO-CAM causal activity model. Organism: Danio rerio.

Annotated activities:
- nostrin acts causally upstream of or within podocyte development [mutant phenotype: PMID 23959558]
- nostrin acts causally upstream of or within glomerular endothelium development [mutant phenotype: PMID 23959558]
- nostrin acts causally upstream of or within regulation of filopodium assembly [mutant phenotype: PMID 22751148]
- nostrin acts causally upstream of or within sprouting angiogenesis [mutant phenotype: PMID 22751148]
- nostrin acts causally upstream of or within renal filtration [mutant phenotype: PMID 23959558]
- nostrin acts causally upstream of or within vasculature development [mutant phenotype: PMID 22751148]